Curated chemical-gene interactions, Comparative Toxicogenomics Database
Organism: Homo sapiens

The compound results in decreased activity of protein:
- CTSL (PMID 23678171)

Compound: ((Z)-1-thiophen-2-ylethylideneamino)thiourea (MeSH C583221)
